# DIS3-like exonuclease 1
KEGG ortholog K18681
Symbol: DIS3L
EC: 3.1.13.-

[Pathways]
RNA degradation (map03018)

[Functional classification]
KEGG Orthology (KO) > Brite Hierarchies > Protein families: genetic information processing > Messenger RNA biogenesis
Messenger RNA biogenesis > Eukaryotic type > mRNA degradation factors > 3'-5' decay > Exosome cofactors

[Genes in model organisms]
Homo sapiens (human): DIS3L
Mus musculus (house mouse): Dis3l
Rattus norvegicus (rat): Dis3l
Danio rerio (zebrafish): dis3l

[Cross-references]
COG: COG0557

[References]
Tomecki R et al. The human core exosome interacts with differentially localized processive RNases: hDIS3 and hDIS3L. EMBO J 29:2342-57 (2010) doi:10.1038/emboj.2010.121
